An enzyme

[Reaction]
  a 1,2-diacyl-3-O-(beta-D-glucopyranosyl)-sn-glycerol = a 1,2-diacyl-3-O-(beta-D-galactopyranosyl)-sn-glycerol

[Reactions in KEGG]
  3-D-Glucosyl-1,2-diacylglycerol <=> 1,2-Diacyl-3-beta-D-galactosyl-sn-glycerol (R11080)

[Substrates]
  1,2-diacyl-3-O-(beta-D-glucopyranosyl)-sn-glycerol

[Products]
  1,2-diacyl-3-O-(beta-D-galactopyranosyl)-sn-glycerol

[Pathways]
  Glycerolipid metabolism (map00561)
  Metabolic pathways (map01100)

This enzyme is monoglucosyldiacylglycerol epimerase.
EC 5.1.3.34
Class: Isomerases > Racemases and epimerases > Acting on carbohydrates and derivatives
Systematic name: 1,2-diacyl-3-O-(beta-D-glucopyranosyl)-sn-glycerol 4-epimerase
Also called: glucolipid epimerase; mgdE (gene name)

[Comment]
  The enzyme, characterized from cyanobacteria, is involves in the biosynthesis of galactolipids found in their photosynthetic membranes.

[Orthologs]
  monoglucosyldiacylglycerol epimerase (mgdE, K20024)

[History]
  EC 5.1.3.34 created 2015

[References]
  Sato N and Murata N. Lipid biosynthesis in the blue-green alga, Anabaena variabilis II. Fatty acids and lipid molecular species. Biochim Biophys Acta 710:279-289 (1982)
  Awai K et al. Oxygenic photosynthesis without galactolipids. Proc Natl Acad Sci U S A 111:13571-5 (2014) PMID:25197079
